Curated chemical-gene interactions, Comparative Toxicogenomics Database
Organism: Rattus norvegicus

Interactions in context:
- the compound inhibits the reaction [Lipopolysaccharides results in increased expression of TNF protein] (PMID 12743622)

Compound: Immunoferon (MeSH C038773)
